Reaction: adenosine 3',5'-bisphosphate + 2 H(+) + sulfate = 3'-phosphoadenylyl sulfate + H2O
Mass and charge balanced.
Compounds:
- adenosine 3',5'-bisphosphate (MNXM1103458; chebi:58343), C10H11N5O10P2, charge -4, SMILES NC1=NC=NC2=C1N=CN2[C@@H]1O[C@H](COP(=O)([O-])[O-])[C@@H](OP(=O)([O-])[O-])[C@H]1O
- H(+) (MNXM1; mnx:PROTON), H, charge 1, SMILES [H+]
- sulfate (MNXM58; chebi:16189), O4S, charge -2, SMILES O=S(=O)([O-])[O-]
- 3'-phosphoadenylyl sulfate (MNXM1104555; chebi:58339), C10H11N5O13P2S, charge -4, SMILES NC1=NC=NC2=C1N=CN2[C@@H]1O[C@H](COP(=O)([O-])OS(=O)(=O)[O-])[C@@H](OP(=O)([O-])[O-])[C@H]1O
- H2O (WATER; mnx:WATER), H2O, charge 0, SMILES [H]O[H]

The same reaction in each source database:
- BiGG: H2O H2O + 3'-Phosphoadenylyl sulfate = 2 H+ + Adenosine 3',5'-bisphosphate + Sulfate
- KEGG: 3'-Phosphoadenylyl sulfate + H2O <=> Sulfate + Adenosine 3',5'-bisphosphate
- MetaCyc: H2O + 3'-phosphoadenylyl-sulfate => adenosine 3',5'-bisphosphate + 2 H+ + sulfate
- Rhea: 3'-phosphoadenylyl sulfate + H2O = sulfate + adenosine 3',5'-bisphosphate + 2 H(+)
- ModelSEED: H2O + 3-phosphoadenylylsulfate = Adenosine 3-5-bisphosphate + Sulfate + 2 H+
- VMH: 2 h + adenosine 3,5-bismonophosphate(4-) + sulfate => Water + Phosphoadenosine phosphosulfate

Names: 3'-phosphoadenylyl-sulfate sulfohydrolase; 3'-phosphoadenylyl-sulfate nucleotidohydrolase; 3'-Phosphoadenylylsulfate nucleotidohydrolase; 3'-phosphoadenylyl-sulfate sulfohydrolase;; 3'-phosphoadenylylsulfate sulfohydrolase; 3-phosphoadenosine 5-phosphosulfate sulfatase; 3-phosphoadenylyl sulfatase; PAPS sulfatase; R00507; phosphoadenylylsulfatase; rxn579_p; nucleotide diphosphatase
EC numbers: 3.6.1.9 (nucleotide diphosphatase); 3.6.2.2 (phosphoadenylylsulfatase)
Source identifiers: BiGG PAPSSH, KEGG R00507, MetaCyc PHOSPHOADENYLYLSULFATASE-RXN, Rhea 11232, ModelSEED rxn00359, ModelSEED rxn32779, VMH PAPSNH
MetaNetX MNXR188613
